Reaction: Lycopene <=> R.g.-Keto I
KEGG reaction R07846

## Equation
Lycopene <=> R.g.-Keto I

## Compounds
  Lycopene (C05432, C40H56)
  R.g.-Keto I (C16277, C41H58O2)

## Substrate-product pairs
  Lycopene / R.g.-Keto I (RC01962)

## Pathways
  Carotenoid biosynthesis (map00906)

## Comment
  multi-step reaction
  incomplete reaction
